Organism: Methylobacterium sp. (strain 4-46)

Sub-pathway: malonyl-CoA from acetyl-CoA
Step 1 of 1: Acetyl-coenzyme A carboxylase carboxyl transferase subunit alpha, gene accA (M446_4796), UniProt B0UBU9, EC 2.1.3.15
  N(6)-carboxybiotinyl-L-lysyl-[protein] + acetyl-CoA = N(6)-biotinyl-L-lysyl-[protein] + malonyl-CoA [RHEA:54728]
  Location: Cytoplasm
  Evidence for the pathway: by sequence model
Step 1 of 1: Acetyl-coenzyme A carboxylase carboxyl transferase subunit beta, gene accD (M446_0476), UniProt B0UKV1, EC 2.1.3.15
  N(6)-carboxybiotinyl-L-lysyl-[protein] + acetyl-CoA = N(6)-biotinyl-L-lysyl-[protein] + malonyl-CoA [RHEA:54728]
  Location: Cytoplasm
  Function: Component of the acetyl coenzyme A carboxylase (ACC) complex. Biotin carboxylase (BC) catalyzes the carboxylation of biotin on its carrier protein (BCCP) and then the CO(2) group is transferred by the transcarboxylase to acetyl-CoA to form malonyl-CoA.
  Evidence for the pathway: by sequence model

Pathway: malonyl-CoA biosynthesis (lipid metabolism) in Methylobacterium sp. (strain 4-46).
